Organism: Psychrobacter cryohalolentis (strain ATCC BAA-1226 / DSM 17306 / VKM B-2378 / K5)

Member: S-adenosylmethionine:tRNA ribosyltransferase-isomerase, gene queA (Pcryo_1564), UniProt Q1QAG2, EC 2.4.99.17
  7-aminomethyl-7-carbaguanosine(34) in tRNA + S-adenosyl-L-methionine = epoxyqueuosine(34) in tRNA + adenine + L-methionine + 2 H(+) [RHEA:32155]
  Location: Cytoplasm
  Function: Transfers and isomerizes the ribose moiety from AdoMet to the 7-aminomethyl group of 7-deazaguanine (preQ1-tRNA) to give epoxyqueuosine (oQ-tRNA).
  Evidence for the pathway: by sequence model
Member: NADPH-dependent 7-cyano-7-deazaguanine reductase, gene queF (Pcryo_0462), UniProt Q1QDK8, EC 1.7.1.13
  7-aminomethyl-7-carbaguanine + 2 NADP(+) = 7-cyano-7-carbaguanine + 2 NADPH + 3 H(+) [RHEA:13409]
  Location: Cytoplasm
  Evidence for the pathway: by sequence model
Member: Queuine tRNA-ribosyltransferase, gene tgt (Pcryo_1703), UniProt Q1QA23, EC 2.4.2.29
  7-aminomethyl-7-carbaguanine + guanosine(34) in tRNA = 7-aminomethyl-7-carbaguanosine(34) in tRNA + guanine [RHEA:24104]
  Cofactors: Zn(2+)
  Function: Catalyzes the base-exchange of a guanine (G) residue with the queuine precursor 7-aminomethyl-7-deazaguanine (PreQ1) at position 34 (anticodon wobble position) in tRNAs with GU(N) anticodons (tRNA-Asp, -Asn, -His and -Tyr). Catalysis occurs through a double-displacement mechanism. The nucleophile active site attacks the C1' of nucleotide 34 to detach the guanine base from the RNA, forming a covalent enzyme-RNA intermediate. The proton acceptor active site deprotonates the incoming PreQ1, allowing a nucleophilic attack on the C1' of the ribose to form the product. After dissociation, two additional enzymatic reactions on the tRNA convert PreQ1 to queuine (Q), resulting in the hypermodified nucleoside queuosine (7-(((4,5-cis-dihydroxy-2-cyclopenten-1-yl)amino)methyl)-7-deazaguanosine).
  Evidence for the pathway: by sequence model

Pathway: tRNA-queuosine biosynthesis (trna modification) in Psychrobacter cryohalolentis (strain ATCC BAA-1226 / DSM 17306 / VKM B-2378 / K5).
